# indolin-2-one monooxygenase
EC 1.14.14.157
Class: Oxidoreductases > Acting on paired donors, with incorporation or reduction of molecular oxygen > With reduced flavin or flavoprotein as one donor, and incorporation of one atom of oxygen into the other donor
Systematic name: indolin-2-one,[reduced NADPH---hemoprotein reductase]:oxygen oxidoreductase (3-hydroxylating)
Also called: BX3 (gene name); CYP71C2 (gene name)

[Reaction]
* indolin-2-one + [reduced NADPH---hemoprotein reductase] + O2 = 3-hydroxyindolin-2-one + [oxidized NADPH---hemoprotein reductase] + H2O

[Reactions in KEGG]
* Indolin-2-one + [Reduced NADPH---hemoprotein reductase] + Oxygen <=> 3-Hydroxyindolin-2-one + [Oxidized NADPH---hemoprotein reductase] + H2O (R07421)

[Substrates]
* indolin-2-one; [reduced NADPH---hemoprotein reductase]; O2

[Products]
* 3-hydroxyindolin-2-one; [oxidized NADPH---hemoprotein reductase]; H2O

[Pathways]
* Benzoxazinoid biosynthesis (map00402)
* Biosynthesis of various plant secondary metabolites (map00999)
* Metabolic pathways (map01100)
* Biosynthesis of secondary metabolites (map01110)

[Comment]
* A cytochrome P-450 (heme-thiolate) protein. The enzyme is involved in the biosynthesis of protective and allelophatic benzoxazinoids in some plants, most commonly from the family of Poaceae (grasses).

[Orthologs]
* indolin-2-one monooxygenase (BX3, CYP71C2, K13224)

[History]
* EC 1.14.14.157 created 2012 as EC 1.14.13.138, transferred 2018 to EC 1.14.14.157

[References]
* Frey M et al. Analysis of a chemical plant defense mechanism in grasses. Science 277:696-9 (1997) PMID:9235894
* Glawischnig E et al. Cytochrome P450 monooxygenases of DIBOA biosynthesis: specificity and conservation among grasses. Phytochemistry 50:925-30 (1999) PMID:10385992
